Anti-Retroviral Agents
Homo sapiens, Comparative Toxicogenomics Database, MeSH D044966

Anti-Retroviral Agents results in decreased expression of protein:
- F8, VWF (PMID 19929230)

Effects on cell and tissue processes:
- Anti-Retroviral Agents results in decreased release from viral latency, in T-Lymphocytes (PMID 27067814)
- OTX015 inhibits the reaction [Anti-Retroviral Agents results in decreased release from viral latency], in T-Lymphocytes (PMID 27067814)
